# Esomeprazole
KEGG drug group DG00023

Class:
* Gastrointestinal agent
* DG01975  Agents for peptic ulcer
* DG01646  Proton pump inhibitor (PPI)
* Metabolizing enzyme substrate
* DG01639  CYP2C19 substrate
* DG01633  CYP3A/CYP3A4 substrate
* DG02913  CYP3A4 substrate

Members:
* D07917  Esomeprazole (INN)
* D01984  Esomeprazole magnesium (USP); Esomeprazole magnesium hydrate (JP19)  <JP/US>
* D04056  Esomeprazole sodium (USAN)  <US>
* D09339  Esomeprazole potassium (USAN)
* D10120  Esomeprazole strontium (USAN)  <US>
* D11114  Esomeprazole magnesium dihydrate  <US>

Comment:
* ATC code: A02BC05
